benzo(a)pyrene-7,8-dihydrodiol-9,10-epoxide-DNA
Rattus norvegicus, Comparative Toxicogenomics Database, MeSH C043931

Interactions in context:
- TNF protein promotes the reaction [Benzo(a)pyrene results in increased abundance of benzo(a)pyrene-7,8-dihydrodiol-9,10-epoxide-DNA] (PMID 21745554)
